Pathway: alpha-ribazole biosynthesis
Organism: Mycolicibacterium paratuberculosis (strain ATCC BAA-968 / K-10) (Mycobacterium paratuberculosis)

Class: Nucleoside biosynthesis

Sub-pathway: alpha-ribazole from 5,6-dimethylbenzimidazole
Step 1 of 2: Nicotinate-nucleotide--dimethylbenzimidazole phosphoribosyltransferase, gene cobT (MAP_1948), UniProt Q73YK7, EC 2.4.2.21
  5,6-dimethylbenzimidazole + nicotinate beta-D-ribonucleotide = alpha-ribazole 5'-phosphate + nicotinate + H(+) [RHEA:11196]
  Evidence for the pathway: by sequence model
